Relations of Homo sapiens IQUB in Comparative Toxicogenomics Database, through Pathway Commons

IQUB is affected by Arsenic [PMID 25304211]; O-methyleugenol [PMID 32234424]; S-(1,2-dichlorovinyl)-L-cysteine [PMID 35811015]; aflatoxin B1 [PMID 27153756]; amosite asbestos [PMID 29626692]; benzo[a]pyrene [PMID 27901495]; bisphenol A [PMID 31601247]; valproic acid [PMID 28001369].